Top networks activated in the CPu during CIE and acute withdrawal
Label-Free Proteomic Analysis of Protein Changes in the Striatum during Chronic Ethanol Use and Early Withdrawal. Jennifer R. Ayers-Ringler, et al. Front Behav Neurosci. 2016;10:46. PMC4786553, F5

Top networks activated in the CPu during CIE and acute withdrawal. Illustrated here are select top network pathways for each condition in the CPu. (A) The network encompassing neurological disease, skeletal and muscular disorders, and psychological disorders is shown for the CIE mice, and (B) the network encompassing cell death and survival, behavior and lipid metabolism is shown for the withdrawal mice. Networks are overlaid with significantly affected canonical pathways and diseases. (Color key: green = down-regulated, red = up-regulated, gray = molecule present in dataset but not significantly changed, white = molecule important in pathway but not found in dataset; overlay colors are unique to each canonical pathway or disease). Complete data can be found in Supplemental Materials.

Candidate Homo sapiens genes, from OCR of the figure and alias matching: CP, SLC1A3, MEF2D, TENM2, SERPINF2, CASP2, CASP8, BDNF, GRM3, SERPINC1, SNCA, CACNA2D1, MAPK3, B2M, HTT, CYCS, MIF, FAS, HRAS, GPX3, RGS14, MYC, STMN1, TP53, CTTN, RHOG, NTN1, PAX6, DAGLA, GDNF, PLXND1, LGALS1, AR, HOMER2, KDR, GAB1, PIK3R1, AKT1, MARK4, GRM2, PPP1CC, SLC1A2, MTDH, PIK3CB
